Nrf2 activity is augmented by exogenous and/or endogenous stressors
Coumarins as Modulators of the Keap1/Nrf2/ARE Signaling Pathway. Emad H. M. Hassanein, et al. Oxid Med Cell Longev. 2020;2020:1675957. PMC7196981, F2

Nrf2 activity is augmented by exogenous and/or endogenous stressors. Under basal conditions, Keap1 mediates Nrf2 ubiquitination and subsequent proteasomal degradation through acting as an adaptor molecule for CUL-E3 ligase. Upon exposure to exogenous and/or endogenous stressors, such as xenobiotics and ROS, respectively, Nrf2 translocates into the nucleus and binds to the ARE to activate cytoprotective molecules, including antioxidant and detoxification enzymes. Superoxide dismutase (SOD) mediates the dismutation of superoxide radicals (O2-·) leading to the formation of hydrogen peroxide (H2O2). Catalase and glutathione peroxidase (GPx) catalyze the degradation of H2O2. HO-1 catalyzes degradation of heme to biliverdin and bilirubin which are potential antioxidants []. CO: carbon monoxide.

Candidate Homo sapiens genes, from OCR of the figure and alias matching: KEAP1, GABPA, NFE2L2, NFKB1, SOD1, SOD2, SOD3, HMOX1, GPX1, GPX2, GPX3, GPX4, GPX5, GPX6, GPX7, GPX8
